Organism: Shigella flexneri serotype 5b (strain 8401)

Member: Bifunctional protein FolD, gene folD (SFV_0487), UniProt Q0T773, EC 1.5.1.5, 3.5.4.9
  (6R)-5,10-methylene-5,6,7,8-tetrahydrofolate + NADP(+) = (6R)-5,10-methenyltetrahydrofolate + NADPH [RHEA:22812]
  (6R)-5,10-methenyltetrahydrofolate + H2O = (6R)-10-formyltetrahydrofolate + H(+) [RHEA:23700]
  Evidence for the pathway: by sequence model
Member: Serine hydroxymethyltransferase, gene glyA (SFV_2599), UniProt Q0T1W9, EC 2.1.2.1
  (6R)-5,10-methylene-5,6,7,8-tetrahydrofolate + glycine + H2O = (6S)-5,6,7,8-tetrahydrofolate + L-serine [RHEA:15481]
  Cofactors: pyridoxal 5'-phosphate
  Location: Cytoplasm
  Function: Catalyzes the reversible interconversion of serine and glycine with tetrahydrofolate (THF) serving as the one-carbon carrier. This reaction serves as the major source of one-carbon groups required for the biosynthesis of purines, thymidylate, methionine, and other important biomolecules. Also exhibits THF-independent aldolase activity toward beta-hydroxyamino acids, producing glycine and aldehydes, via a retro-aldol mechanism.
  Evidence for the pathway: by sequence model

Pathway: tetrahydrofolate interconversion (one-carbon metabolism) in Shigella flexneri serotype 5b (strain 8401).
